Protein lin-7 homolog A (gene LIN7A, UniProt O14910, HMDBP01636, locus 12q21); also called Lin-7A, MALS-1, Mammalian lin-seven protein 1, TIP-33, Tax interaction protein 33, Veli-1, Vertebrate lin-7 homolog 1, hLin-7

Organism: Homo sapiens
Location: Cell membrane; Peripheral membrane protein; Peripheral membrane protein; Peripheral membrane protein; Basolateral cell membrane; Cell junction; Cell junction; Cell junction; Cell junction; synapse; synapse; tight junction; postsynaptic cell membrane; postsynaptic density; synaptosome
General function: Involved in exocytosis
Specific function: Plays a role in establishing and maintaining the asymmetric distribution of channels and receptors at the plasma membrane of polarized cells. Forms membrane-associated multiprotein complexes that may regulate delivery and recycling of proteins to the correct membrane domains. The tripartite complex composed of LIN7 (LIN7A, LIN7B or LIN7C), CASK and APBA1 may have the potential to couple synaptic vesicle exocytosis to cell adhesion in brain. Ensures the proper localization of GRIN2B (subunit 2B of the NMDA receptor) to neuronal postsynaptic density and may function in localizing synaptic vesicles at synapses where it is recruited by beta-catenin and cadherin. Required to localize Kir2 channels, GABA transporter (SLC6A12) and EGFR/ERBB1, ERBB2, ERBB3 and ERBB4 to the basolateral membrane of epithelial cells
Domains: PDZ (PF00595), L27 (PF02828)

Associated metabolites
Calcium

Gene Ontology
Function: binding; protein binding

References
PMID 14702039, PMID 15489334, PMID 9753324, PMID 10341223, PMID 9482110, PMID 11311936, PMID 12967566, PMID 17237226